Dnm1 (MGI:MGI:107384)
Organism: Mus musculus
Type: Gene Ontology causal activity model

Annotated activities:
- Dnm1 has identical protein binding; input Dnm1 [physical interaction: PMID 20700442]
- PR:000044457 acts causally upstream of or within adult locomotory behavior [mutant phenotype: PMID 20700442]
- PR:000044457 acts causally upstream of or within sensory perception of sound [mutant phenotype: PMID 20700442]
- PR:000044457 acts causally upstream of or within endocytosis [direct assay: PMID 20700442]
- PR:000044457 acts causally upstream of or within synaptic transmission, GABAergic (occurs in brain; occurs in pyramidal neuron) [mutant phenotype: PMID 20700442]
- PR:000044458 acts causally upstream of or within endocytosis [direct assay: PMID 20700442]
- Dnm1 has protein binding; input Sh3glb1 [physical interaction: PMID 12456676]
- Dnm1 has protein binding; input Myl10; occurs in retina [physical interaction: PMID 23746204]
- Dnm1 has protein binding; input Cltc; occurs in retina [physical interaction: PMID 23746204]
- Dnm1 has protein binding; input Dnm3; occurs in retina [physical interaction: PMID 23746204]
- Dnm1 has protein binding; input Lima1; occurs in retina [physical interaction: PMID 23746204]
- Dnm1 has protein binding; input Ophn1 [physical interaction: PMID 19481455]
- Dnm1 has protein binding; input Crocc; occurs in retina [physical interaction: PMID 23746204]
- Dnm1 has protein binding; input Sh3gl2 [physical interaction: PMID 19481455]
- Dnm1 has protein binding; input Sptan1; occurs in retina [physical interaction: PMID 23746204]
- Dnm1 has protein binding; input Tulp1; occurs in retina [physical interaction: PMID 23746204]
- Dnm1 has protein binding; input Rho; occurs in retina [physical interaction: PMID 23746204]
Other statements:
- Dnm1 (located in photoreceptor inner segment (part of retina)) [direct assay: PMID 23746204]
- Dnm1 (part of membrane coat) [direct assay: PMID 11879655]
- PR:000044372 (located in photoreceptor inner segment (part of retina)) [direct assay: PMID 17525220]
- PR:000044457 (part of protein-containing complex) [mutant phenotype: PMID 20700442]